epacadostat
Homo sapiens, Comparative Toxicogenomics Database, MeSH C000613752

Epacadostat results in decreased activity of protein:
- IDO1 (PMID 32822738)

Epacadostat results in decreased expression of protein:
- IDO1 (PMID 39547317)

Interactions in context:
- epacadostat inhibits the reaction [aristolochic acid I results in increased expression of ACTA2 protein] (PMID 39547317)
- epacadostat inhibits the reaction [indeno(1,2,3-cd)pyrene results in increased expression of AHR protein] (PMID 35687267)
- epacadostat inhibits the reaction [aristolochic acid I results in increased expression of BAX protein] (PMID 39547317)
- epacadostat inhibits the reaction [aristolochic acid I results in decreased expression of BCL2 protein] (PMID 39547317)
- epacadostat inhibits the reaction [indeno(1,2,3-cd)pyrene results in increased expression of CCND1 protein] (PMID 35687267)
- epacadostat inhibits the reaction [aristolochic acid I results in increased expression of COL1A2 protein] (PMID 39547317)
- epacadostat inhibits the reaction [indeno(1,2,3-cd)pyrene results in increased expression of CYP1B1 protein] (PMID 35687267)
- epacadostat inhibits the reaction [indeno(1,2,3-cd)pyrene results in increased expression of E2F1 protein] (PMID 35687267)
- epacadostat inhibits the reaction [indeno(1,2,3-cd)pyrene results in increased expression of ETV6 protein] (PMID 35687267)
- epacadostat inhibits the reaction [aristolochic acid I results in increased expression of FN1 protein] (PMID 39547317)
- epacadostat inhibits the reaction [aristolochic acid I results in increased expression of IDO1 protein] (PMID 39547317)
- epacadostat inhibits the reaction [indeno(1,2,3-cd)pyrene results in increased expression of MKI67 protein] (PMID 35687267)
- epacadostat inhibits the reaction [indeno(1,2,3-cd)pyrene results in increased expression of POU5F1 protein] (PMID 35687267)
- epacadostat inhibits the reaction [indeno(1,2,3-cd)pyrene results in increased expression of RUNX1 protein] (PMID 35687267)
- epacadostat inhibits the reaction [indeno(1,2,3-cd)pyrene results in increased expression of TDO2 protein] (PMID 35687267)

Effects on cell and tissue processes:
- epacadostat inhibits the reaction [aristolochic acid I results in increased apoptotic process], in Kidney, Cell Line, Transformed (PMID 39547317)
- epacadostat inhibits the reaction [AHR protein promotes the reaction [indeno(1,2,3-cd)pyrene results in increased cell population proliferation]], in Cell Line, Tumor, Precursor Cells, B-Lymphoid (PMID 35687267)
- epacadostat inhibits the reaction [aristolochic acid I results in decreased cellular metabolic process], in Kidney, Cell Line, Transformed (PMID 39547317)
- epacadostat inhibits the reaction [AHR protein promotes the reaction [indeno(1,2,3-cd)pyrene results in increased tryptophan catabolic process to kynurenine]], in Cell Line, Tumor, Precursor Cells, B-Lymphoid (PMID 35687267)
